# C1QB mutation
KEGG variant 713v1, Homo sapiens
Type: Loss of function
Gene: C1QB  complement C1q B chain

Variations:
- mutations; OmimVar: 120570

Networks:
- Complement cascade (nt06513)

Diseases:
- Classic complement pathway component defects (H00102)

References:
- McAdam RA et al. A homozygous point mutation results in a stop codon in the C1q B-chain of a C1q-deficient individual. Immunogenetics 27:259-64 (1988) PMID:2894352
- Higuchi Y et al. The identification of a novel splicing mutation in C1qB in a Japanese family with C1q deficiency: a case report. Pediatr Rheumatol Online J 11:41 (2013) PMID:24160257
